Eicosanoic Acids
Mus musculus, Comparative Toxicogenomics Database, MeSH D004537

Effects on cell and tissue processes:
- [bisphenol A affects fatty acid biosynthetic process] which results in increased abundance of Eicosanoic Acids, in Liver (PMID 30145421)
- [bisphenol AF affects fatty acid biosynthetic process] which results in decreased abundance of Eicosanoic Acids, in Liver (PMID 30145421)
- [bisphenol F affects fatty acid biosynthetic process] which results in decreased abundance of Eicosanoic Acids, in Liver (PMID 30145421)
